Ortholog: cadherin 19, type 2
KEGG ortholog K06806
Symbol: CDH19

Pathways:
* Cadherin signaling (map04519)

Functional classification:
* KEGG Orthology (KO) > Brite Hierarchies > Protein families: signaling and cellular processes > Cell adhesion molecules
* Cell adhesion molecules > Cadherins > Major cadherins

Genes in model organisms:
* Homo sapiens (human): CDH19
* Mus musculus (house mouse): Cdh19
* Rattus norvegicus (rat): Cdh19

References:
* Kools P et al. Characterization of three novel human cadherin genes (CDH7, CDH19, and CDH20) clustered on chromosome 18q22-q23 and with high homology to chicken cadherin-7. Genomics 68:283-95 (2000) PMID:10995570
